Organism: Edwardsiella tarda EIB202
Source: RegPrecise 3
Regulator type: Transcription factor
Regulation mode: repressor
Size: 5 genes in 4 operons
Method: comparative genomics reconstruction; positions are relative to the first gene's start codon

Regulated operons:
- hmp. Site: GTTGCATTTAAAATACAAC at -45 (score 6.2). Genes: hmp (ETAE_2822): Flavohemoprotein (Hemoglobin-like protein) (Flavohemoglobin) (Nitric oxide dioxygenase) (EC 1.14.12.17).
- hcp-hcr. Site: CAAGCATAATAAATGCAAC at -37 (score 5.2). Genes: hcp (ETAE_2215): Hydroxylamine reductase (EC 1.7.-.-); hcr (ETAE_2216): NADH oxidoreductase hcr (EC 1.-.-.-).
- dnrN. Site: ATTGCATTTAAAATACACC at -47 (score 5.7). Genes: dnrN (ETAE_0372): Nitric oxide-dependent regulator DnrN or NorA.
- sodB. Site: CAGTCAGCTAAAATACACC at -172 (score 4.1). Genes: sodB (ETAE_1676): Superoxide dismutase [Fe] (EC 1.15.1.1).

Regulon: NsrR regulon
Biological process: Nitrosative stress response
Effector: Nitric oxide
Regulator family: Rrf2
Regulator locus tag: ETAE_0359
Regulog: NsrR - Enterobacteriales
